hypothetical protein (PA4186)

Organism: Pseudomonas aeruginosa PAO1
Location: Cytoplasmic
General function: oxidation-reduction process
Specific function: oxidoreductase activity

Gene Ontology:
Function: oxidoreductase activity
Process: oxidation-reduction process